TCFL5 (Homo sapiens): relations recorded in Comparative Toxicogenomics Database
Gene-to-gene relations here were derived automatically, often by joining two papers through a shared chemical. They need not mean that one gene acts on the other.

TCFL5 has its expression controlled by NOG [PMID 27188386].
TCFL5 is affected by 2-methylcholine [PMID 21179406]; N(alpha)-methyl-L-tryptophan [PMID 31054353]; all-trans-retinoic acid [PMID 21934132, 33167477]; benzo[a]pyrene [PMID 27901495]; copper(II) sulfate [PMID 19549813]; cyclosporin A [PMID 20106945, 25562108]; diazinon [PMID 22964155]; dorsomorphin [PMID 27188386]; methotrexate [PMID 24449571]; methylarsonous acid [PMID 23487506]; methylmercury chloride [PMID 28001369]; phenol [PMID 17547211]; phenylmercury acetate [PMID 26272509, 27188386]; picoxystrobin [PMID 33512557]; sarin [PMID 19522546]; sodium arsenite [PMID 34032870, 37682722]; temozolomide [PMID 31758290]; tert-butyl hydroperoxide [PMID 15336504]; valproic acid [PMID 24896083, 24935251, 25979313, 28001369, 29154799].